EC 3.4.24.33: peptidyl-Asp metalloendopeptidase (BRENDA)
Reaction: Cleavage of Xaa-/-Asp, Xaa-/-Glu and Xaa-/-cysteic acid bonds
Class: Hydrolases > Acting on peptide bonds (peptidases) > Metalloendopeptidases
Synonyms: Asp-N, Asp-N endoproteinase, AspN, AspN endoproteinase, endoprotease Asp-N, Endoproteinase Asp-N, endoproteinase AspN, Peptidyl-Asp metalloproteinase, Proteinase, peptidyl-Asp metallo-, X-Asp metalloendopeptidase

Ingrosso, D.; Fowler, A.V.; Bleibaum, J.; Clarke, S. Specificity of endoproteinase Asp-N (Pseudomonas fragi): cleavage at glutamyl residues in two proteins (1989), Biochem. Biophys. Res. Commun., 162, 1528-1534.
Organisms: Pseudomonas fragi
Protein: mutant
Substrates and products: Erythrocyte carbonic anhydrase I + H2O -> ? (i.e. EC 4.2.1.1, cleavage at 5 Asp- and 1 Glu-residues); Human erythrocyte D-aspartyl-L-isoaspartyl methyltransferase isozyme I + H2O -> ? (i.e. EC 2.1.1.77, cleavage sites: N-terminal side of Asp and 5 out of 9 Glu-residues); cleavage specificity
Temperature optimum: 37 °C (assay at)

Noreau, J.; Drapeau, G.R. Isolation and properties of the protease from the wild-type and mutant strains of Pseudomonas fragi (1979), J. Bacteriol., 140, 911-916.
Organisms: Pseudomonas fragi
Protein: mutant; obtained by growth of Pseudomonas fragi ATCC 4973 on elastin as sole C-source
Substrates and products: casein + H2O -> ?; Hemoglobin + H2O -> ?; Insulin B-chain + H2O -> ? (oxidized with performic acid); Insulin B-chain + H2O -> ? (cleavage sites: Leu6-Cys7, Leu15-Tyr16, Val18-Cys19, Phe24-Phe25); the wild-type protease has no well-delineated specificity, some preference for N-terminal side of hydrophilic residues, e.g. aminoethylcysteine, Ser, Thr, Gln and Gly
Localisation: extracellular
Source tissue: culture supernatant
Temperature optimum: 37 °C (assay at)

Drapeau, G.R. Substrate specificity of a proteolytic enzyme isolated from a mutant of Pseudomonas fragi (1980), J. Biol. Chem., 255, 839-840.
Organisms: Pseudomonas fragi, Pseudomonas fragi Me1
Protein: mutant [Pseudomonas fragi]
Substrates and products: Pancreatic ribonuclease + H2O -> Peptides (oxidized with performic acid, cleavage sites: -Xaa-Asp- and -Xaa-Cys- (not Cys40, Cys84 or Glu-residues); product: i.e. peptide(1-13), peptide(14-25), peptide(26-37), peptide(38-52), peptide(53-57), peptide(53-64), peptide(65-71), peptide(72-82), peptide(83-94), peptide(110-120), peptide(121-124)) [Pseudomonas fragi, Pseudomonas fragi Me1]; Sperm whale myoglobin + H2O -> ? (in the presence of 2 M urea cleavage of 4 out of 6 Asp-residues) [Pseudomonas fragi, Pseudomonas fragi Me1]
Localisation: extracellular [Pseudomonas fragi]
Source tissue: culture supernatant [Pseudomonas fragi]
Temperature optimum: 37 °C (assay at) [Pseudomonas fragi]

Gagmann, M.L.; Geuss, U.; Fischer, S.; Kresse, G.B. Peptidyl-Asp metalloendopeptidase (1995), Methods Enzymol., 248, 782-787.
Organisms: Pseudomonas fragi
Protein: mutant
Substrates and products: alpha-tubulin + H2O -> ? (specific for preaspartate cleavage); Azocoll + H2O -> ?; casein + H2O -> ? (resorufin-labeled casein); casein + H2O -> ? (specific for preaspartate cleavage); Glucagon + H2O -> ? (specific for preaspartate cleavage); Hemoglobin + H2O -> ?; Insulin A-chain + H2O -> ?; Insulin B-chain + H2O -> ? (specific for preaspartate cleavage); Insulin B-chain + H2O -> ? (also cleaves bonds with cysteic acid in P1' derived from cysteine residues by oxidation with performic acid and at N-terminal side of some glutamyl residues)
Metals and ions: data obtained from inhibition experiments support metalloproteinase character
Activators (+): acetonitrile (slight activation at 5-10% v/v, inhibits at 1%)
Inhibitors (-): 1,10-phenanthroline (Zn2+ does not restore after prolonged incubation); acetonitrile (1% v/v, activation at 5-10% v/v)
Localisation: extracellular
Source tissue: culture supernatant
Subunits: monomer (1 * 27000, Pseudomonas fragi, SDS-PAGE)
Molecular weight: partial amino acid sequences; 27000 Da (Pseudomonas fragi, HPLC gel filtration)
Temperature optimum: 37 °C (assay at)
Stability: Stable in up to 2 M urea, 0.01% w/v SDS or 0.1 M guanidine hydrochloride
Storage: 4°C, lyophilized in the presence of Tris-HCl buffer, pH 7.5, at least 2 years, 4 mg lyophilizate in 100 ml H2O, 2 weeks
Organic solvents: acetonitrile (stable in 5-10% v/v acetonitrile)
Purification: to near homogeneity

Tetaz, T.; Morrison, J.R.; Andreou, J.; Fidge, N.H. Relaxed specificity of endoproteinase Asp-N: this enzyme cleaves at peptide bonds N-terminal to glutamate as well as aspartate and cysteic acid residues (1990), Biochem. Int., 22, 561-566.
Organisms: Pseudomonas fragi
Protein: mutant
Substrates and products: Apolipoprotein A-I + H2O -> Peptides (2 CNBr-fragments, cleavage at 12 Asp-residues and 5 out of 18 Glu-residues, cleaves N-terminal to Glu as well as to Asp and cysteic acid; product: amino acid sequences); cleavage specificity

Hagmann, M. Peptidyl-Asp metalloendopeptidase (2004), Handbook of Proteolytic Enzymes(Barrett,A. J. ,Rawlings,N. D. ,Woessner,J. F. ,Eds. )Academic Press, 1, 1037-1039.
Organisms: Pseudomonas fragi
Substrates and products: Glucagon + H2O -> ?
Inhibitors (-): 1,10-phenanthroline (cannot be reactivated by Zn2+); Alpha-macroglobulin (inhibition at a molar ratio of inhibitor to protease of about 18 to 1); EDTA; EGTA; not inhibited by PMSF
Variants: derepressed mutant of Pseudomonas fragi ATCC 4973 produces 40 times higher proteinase levels
Subunits: monomer
Molecular weight: 24440 Da (laser-desorption mass spectrometry); 27000 Da (SDS-PAGE)
pH optimum: 7-8.5
Names used: Endoproteinase Asp-N; X-Asp metalloendopeptidase

Permyakov, S.E.; Karnoup, A.S.; Bakunts, A.G.; Permyakov, E.A. Sequence microheterogeneity of parvalbumin pI 5.0 of pike: a mass spectrometric study (2009), Biochim. Biophys. Acta, 1794, 129-136.
Organisms: Pseudomonas fragi
Substrates and products: substrate alpha-parvalbumin + H2O -> ?
Cloning: proteolytic digestion of alpha-parvalbumin using endoproteinase Asp-N for subsequent examination by MALDI-TOF
Names used: Endoproteinase Asp-N

Ordonez, A.; Martinez-Martinez, I.; Corrales, F.J.; Miqueo, C.; Minano, A.; Vicente, V.; Corral, J. Effect of citrullination on the function and conformation of antithrombin (2009), FEBS J., 276, 6763-6772.
Organisms: Pseudomonas fragi
Substrates and products: antithrombin + H2O -> ? (the Asp342 localized in helix I is the AspN cleavage site, found in both heating-induced and citrullination-induced polymers of antithrombin)
Names used: AspN

Seo, J.H.; Lim, J.C.; Lee, D.Y.; Kim, K.S.; Piszczek, G.; Nam, H.W.; Kim, Y.S.; Ahn, T.; Yun, C.H.; Kim, K.; Chock, P.B.; Chae, H.Z. Novel protective mechanism against irreversible hyperoxidation of peroxiredoxin: Nalpha-terminal acetylation of human peroxiredoxin II (2009), J. Biol. Chem., 284, 13455-13465.
Organisms: Pseudomonas fragi
Substrates and products: peroxiredoxin II + H2O -> ?
Names used: AspN; AspN endoproteinase

Soslau, G.; Prest, P.J.; Class, R.; Jost, M.; Mathews, L. Inhibition of gamma-thrombin-induced human platelet aggregation by histone H1 subtypes and H1.3 fragments (2009), Platelets, 20, 349-356.
Organisms: Vibrio proteolyticus
Substrates and products: recombinant histone H1.3 + H2O -> C-terminal fragment N.1 of recombinant histone H1.3 + ?
Names used: Asp-N endoproteinase

Sonomura, K.; Kuyama, H.; Matsuo, E.; Tsunasawa, S.; Futaki, S.; Nishimura, O. Selective isolation of N-blocked peptide by combining AspN digestion, transamination, and tosylhydrazine glass treatment (2011), Anal. Biochem., 410, 214-223.
Organisms: Pseudomonas fragi
Substrates and products: high substrate specificity of AspN, that ensures that all of the non-N-terminal peptides having aspartic acid or glutamic acid at their N-termini can be converted. An artificially targeted N-blocked protein is digested with AspN, method overview. The proposed method is applicable to proteins, whether N blocked or N free
Source tissue: commercial preparation (recombinant enzyme)
Application: molecular biology (many eukaryotic proteins are blocked at the alpha-amino group of their N-terminal with various modifications, thereby making it difficult to determine their N-terminal sequence by protein sequencer, development of a method for selectively isolating the blocked N-terminal peptide from the peptide mixture generated by endoproteinase AspN digestion of N-blocked protein by removal of all peptides other than the N-terminal one (non-N-terminal peptides) through their carbonyl group introduced by a chemical transamination reaction)
Names used: AspN; endoproteinase AspN

Ni, W.; Dai, S.; Karger, B.L.; Zhou, Z.S. Analysis of isoaspartic acid by selective proteolysis with Asp-N and electron transfer dissociation mass spectrometry (2010), Anal. Chem., 82, 7485-7491.
Organisms: Pseudomonas fragi
Substrates and products: endoprotease Asp-N selectively cleaves aspartyl peptides but not the isoaspartyl counterparts
Source tissue: commercial preparation
pH optimum: 8 (assay at)
Temperature optimum: 37 °C (assay at)
Application: analysis (analysis of isoaspartic acid by selective proteolysis with Asp-N and electron transfer dissociation mass spectrometry, overview. IsoAsp formation and repair is central to the survival and germination of plant seeds. Also once administered into patients and thus exposed to physiological conditions of pH 7 and 37 °C, protein pharmaceuticals, particularly those with long circulation time, may generate significant amount of isoAsp)
Names used: Asp-N; endoprotease Asp-N